EC 1.5.1.3: dihydrofolate reductase (BRENDA) (part 12 of 34)
Reaction: 5,6,7,8-tetrahydrofolate + NADP+ = 7,8-dihydrofolate + NADPH + H+

Inhibitors (-) (continued):
- N7-(3-ethoxypropyl)-N7-(1-(naphthalen-1-yl)ethyl)pyrimido[4,5-d]pyrimidine-2,4,7-triamine; Escherichia coli, Homo sapiens [Banjanac 2009]
- N7-(3-ethoxypropyl)-N7-[1-(naphthalen-1-yl)ethyl]pyrimido[4,5-d]pyrimidine-2,4,7-triamine; Escherichia coli [Banjanac 2009]
- N7-(4-aminobutyl)-N7-(1-(naphthalen-1-yl)ethyl)pyrimido[4,5-d]pyrimidine-2,4,7-triamine; Escherichia coli, Homo sapiens [Banjanac 2009]
- N7-(4-aminobutyl)-N7-[1-(naphthalen-1-yl)ethyl]pyrimido[4,5-d]pyrimidine-2,4,7-triamine; Escherichia coli [Banjanac 2009]
- N7-(5-aminopentyl)-N7-(1-(naphthalen-1-yl)ethyl)pyrimido[4,5-d]pyrimidine-2,4,7-triamine; Escherichia coli, Homo sapiens [Banjanac 2009]
- N7-(5-aminopentyl)-N7-[1-(naphthalen-1-yl)ethyl]pyrimido[4,5-d]pyrimidine-2,4,7-triamine; Escherichia coli [Banjanac 2009]
- N7-(cyclopropylmethyl)-N7-(1-(naphthalen-1-yl)ethyl)pyrimido[4,5-d]pyrimidine-2,4,7-triamine; Escherichia coli, Homo sapiens [Banjanac 2009]
- N7-(cyclopropylmethyl)-N7-[1-(4-methylnaphthalen-1-yl)ethyl]pyrimido[4,5-d]pyrimidine-2,4,7-triamine; Escherichia coli, Homo sapiens [Banjanac 2009]
- N7-(cyclopropylmethyl)-N7-[1-(naphthalen-1-yl)ethyl]pyrimido[4,5-d]pyrimidine-2,4,7-triamine; Escherichia coli [Banjanac 2009]
- N7-(prop-2-en-1-yl)-N7-(1-(naphthalen-1-yl)ethyl)pyrimido[4,5-d]pyrimidine-2,4,7-triamine; Escherichia coli, Homo sapiens [Banjanac 2009]
- N7-(prop-2-en-1-yl)-N7-[1-(naphthalen-1-yl)ethyl]pyrimido[4,5-d]pyrimidine-2,4,7-triamine; Escherichia coli [Banjanac 2009]
- N7-[1-(1-benzothiophen-3-yl)ethyl]-N7-(cyclopropylmethyl)pyrimido[4,5-d]pyrimidine-2,4,7-triamine; Escherichia coli, Homo sapiens [Banjanac 2009]
- N7-[1-(1-benzothiophen-3-yl)ethyl]-N7-ethylpyrimido[4,5-d]pyrimidine-2,4,7-triamine; Escherichia coli, Homo sapiens [Banjanac 2009]
- N7-[1-(1-benzothiophen-3-yl)ethyl]-N7-methylpyrimido[4,5-d]pyrimidine-2,4,7-triamine; Escherichia coli, Homo sapiens [Banjanac 2009]
- N7-[1-(2-ethoxynaphthalen-1-yl)ethyl]-N7-methylpyrimido[4,5-d]pyrimidine-2,4,7-triamine; Escherichia coli, Homo sapiens [Banjanac 2009]
- N7-[1-(2-ethylnaphthalen-1-yl)ethyl]-N7-methylpyrimido[4,5-d]pyrimidine-2,4,7-triamine; Escherichia coli, Homo sapiens [Banjanac 2009]
- N7-[1-(4-chloronaphthalen-1-yl)ethyl]-N7-(cyclopropylmethyl)pyrimido[4,5-d]pyrimidine-2,4,7-triamine; Escherichia coli, Homo sapiens [Banjanac 2009]
- N7-[1-(naphthalen-1-yl)ethyl]-N7-propylpyrimido[4,5-d]pyrimidine-2,4,7-triamine; Escherichia coli [Banjanac 2009]
- N7-[2-(4-fluorophenyl)ethyl]-N7-(1-(naphthalen-1-yl)ethyl)pyrimido[4,5-d]pyrimidine-2,4,7-triamine; Escherichia coli, Homo sapiens [Banjanac 2009]
- N7-[2-(4-fluorophenyl)ethyl]-N7-[1-(naphthalen-1-yl)ethyl]pyrimido[4,5-d]pyrimidine-2,4,7-triamine; Escherichia coli [Banjanac 2009]
- N7-[2-(cyclohex-2-en-1-yl)ethyl]-N7-(1-(naphthalen-1-yl)ethyl)pyrimido[4,5-d]pyrimidine-2,4,7-triamine; Escherichia coli, Homo sapiens [Banjanac 2009]
- N7-[2-(cyclohex-2-en-1-yl)ethyl]-N7-[1-(naphthalen-1-yl)ethyl]pyrimido[4,5-d]pyrimidine-2,4,7-triamine; Escherichia coli [Banjanac 2009]
- N7-[3-(2-methyl-4H-imidazol-4-yl)propyl]-N7-(1-(naphthalen-1-yl)ethyl)pyrimido[4,5-d]pyrimidine-2,4,7-triamine; Escherichia coli, Homo sapiens [Banjanac 2009]
- N7-[3-(2-methyl-4H-imidazol-4-yl)propyl]-N7-[1-(naphthalen-1-yl)ethyl]pyrimido[4,5-d]pyrimidine-2,4,7-triamine; Escherichia coli [Banjanac 2009]
- N7-[3-(2-methylpropoxy)propyl]-N7-(1-(naphthalen-1-yl)ethyl)pyrimido[4,5-d]pyrimidine-2,4,7-triamine; Escherichia coli, Homo sapiens [Banjanac 2009]
- N7-[3-(2-methylpropoxy)propyl]-N7-[1-(naphthalen-1-yl)ethyl]pyrimido[4,5-d]pyrimidine-2,4,7-triamine; Escherichia coli [Banjanac 2009]
- N7-benzyl-N7-(1-(naphthalen-1-yl)ethyl)pyrimido[4,5-d]pyrimidine-2,4,7-triamine; Escherichia coli, Homo sapiens [Banjanac 2009]
- N7-benzyl-N7-[1-(naphthalen-1-yl)ethyl]pyrimido[4,5-d]pyrimidine-2,4,7-triamine; Escherichia coli [Banjanac 2009]
- N7-benzyl-N7-methylpyrimido[4,5-d]pyrimidine-2,4,7-triamine; Escherichia coli, Homo sapiens [Banjanac 2009]
- N7-butyl-N7-(1-(naphthalen-1-yl)ethyl)pyrimido[4,5-d]pyrimidine-2,4,7-triamine; Escherichia coli, Homo sapiens [Banjanac 2009]
- N7-butyl-N7-[1-(naphthalen-1-yl)ethyl]pyrimido[4,5-d]pyrimidine-2,4,7-triamine; Escherichia coli [Banjanac 2009]
- N7-cyclopropyl-N7-(1-(naphthalen-2-yl)ethyl)pyrimido[4,5-d]pyrimidine-2,4,7-triamine; Escherichia coli, Homo sapiens [Banjanac 2009]
- N7-cyclopropyl-N7-[1-(naphthalen-2-yl)ethyl]pyrimido[4,5-d]pyrimidine-2,4,7-triamine; Escherichia coli [Banjanac 2009]
- N7-ethyl-N7-(1-[tricyclo[4.4.0.02,5]deca-1(10),2(5),6,8-tetraen-7-yl]ethyl)pyrimido[4,5-d]pyrimidine-2,4,7-triamine; Escherichia coli, Homo sapiens [Banjanac 2009]
- N7-ethyl-N7-(1-[tricyclo[4.4.0.02,5]deca-1(10),2(5),6,8-tetraen-8-yl]ethyl)pyrimido[4,5-d]pyrimidine-2,4,7-triamine; Escherichia coli, Homo sapiens [Banjanac 2009]
- N7-ethyl-N7-(4-methylbenzyl)pyrimido[4,5-d]pyrimidine-2,4,7-triamine; Escherichia coli, Homo sapiens [Banjanac 2009]
- N7-ethyl-N7-[1-(4-methylnaphthalen-1-yl)ethyl]pyrimido[4,5-d]pyrimidine-2,4,7-triamine; Escherichia coli, Homo sapiens [Banjanac 2009]
- N7-methyl-N7-(1-[tricyclo[4.4.0.02,5]deca-1(10),2(5),6,8-tetraen-7-yl]ethyl)pyrimido[4,5-d]pyrimidine-2,4,7-triamine; Escherichia coli, Homo sapiens [Banjanac 2009]
- N7-methyl-N7-(1-phenylethyl)pyrimido[4,5-d]pyrimidine-2,4,7-triamine; Escherichia coli, Homo sapiens [Banjanac 2009]
- N7-methyl-N7-[1-(4-methylnaphthalen-1-yl)ethyl]pyrimido[4,5-d]pyrimidine-2,4,7-triamine; Escherichia coli, Homo sapiens [Banjanac 2009]
- N7-methyl-N7-[1-(quinolin-4-yl)ethyl]pyrimido[4,5-d]pyrimidine-2,4,7-triamine; Escherichia coli, Homo sapiens [Banjanac 2009]
- N7-methyl-N7-[tricyclo[4.4.0.02,5]deca-1(10),2(5),6,8-tetraen-7-ylmethyl]pyrimido[4,5-d]pyrimidine-2,4,7-triamine; Escherichia coli, Homo sapiens [Banjanac 2009]
- N7-pentyl-N7-(1-(naphthalen-1-yl)ethyl)pyrimido[4,5-d]pyrimidine-2,4,7-triamine; Escherichia coli, Homo sapiens [Banjanac 2009]
- N7-pentyl-N7-[1-(naphthalen-1-yl)ethyl]pyrimido[4,5-d]pyrimidine-2,4,7-triamine; Escherichia coli [Banjanac 2009]
- Na+; Escherichia coli [Poe 1972, Baccanari 1975]
- Na+ (activation of mutant type enzyme at 0.2 mM, decrease of wild-type enzyme activity above 0.1 mM); Enterococcus faecium [Nixon 1968]
- NaCl (up to 20% increase in activity up to 0.2 M, activity declines above and falls to zero at 0.8 M); Geobacillus stearothermophilus [Kim 2005]
- NADP+; Crithidia fasciculata, Lacticaseibacillus casei, Saccharomyces cerevisiae, Sus scrofa, Gallus gallus [Oe 1983, Dann 1976, Nagelschmidt 1972, Smith 1979b, Kaufman 1966]
- NADP+ (non-competitive product inhibition); Mycobacterium tuberculosis [Czekster 2011]
- NCI0086195 (docking analysis, overview); Plasmodium falciparum [Adane 2009]
- NCI0109835 (docking analysis, overview); Plasmodium falciparum [Adane 2009]
- NCI0156252 (docking analysis, overview); Plasmodium falciparum [Adane 2009]
- NCI0164641 (docking analysis, overview); Plasmodium falciparum [Adane 2009]
- NCI0211175 (docking analysis, overview); Plasmodium falciparum [Adane 2009]
- NCI0289533 (docking analysis, overview); Plasmodium falciparum [Adane 2009]
- NCI0289541 (docking analysis, overview); Plasmodium falciparum [Adane 2009]
- NCI0309401 (docking analysis, overview); Plasmodium falciparum [Adane 2009]
- NCI0369769 (docking analysis, overview); Plasmodium falciparum [Adane 2009]
- NCI0696662 (docking analysis, overview); Plasmodium falciparum [Adane 2009]
- NH4+ (activation of mutant type enzyme at 0.2 mM, decrease of wild-type enzyme activity above 0.1 mM); Enterococcus faecium [Nixon 1968]
- nolatrexed; Escherichia coli, Homo sapiens, Toxoplasma gondii, Trypanosoma brucei [Gangjee 2008c, Gangjee 2009b, Gibson 2016]
- OAAG324 (i.e. 6-([(2,5-dichlorophenyl)amino]methyl)pyrido[2,3-d]pyrimidine-2,4-diamine, 50% inhibition at 0.000262 mM, recombinant rat-derived enzyme, 50% inhibition at 0.0075 mM, recombinant human-derived enzyme); Pneumocystis jirovecii [Cody 2005b]
- OAAG373 (i.e. 6-([(3,4,5-trichlorophenyl)amino]methyl)pyrido[2,3-d]pyrimidine-2,4-diamine, 50% inhibition at 0.000139 mM, recombinant rat-derived enzyme, 50% inhibition at 0.00094 mM, recombinant human-derived enzyme); Pneumocystis jirovecii [Cody 2005b]
- organic mercurials (animal enzyme: activated, bacterial enzyme: unaffected or inhibited); Enterococcus faecium, Escherichia coli [Freisheim 1984]
- p-chloromercuribenzoate; Crithidia fasciculata, Enterococcus faecalis, Saccharomyces cerevisiae, Mus musculus, Bos taurus, Lactobacillus leichmannii [Oe 1983, Iwai 1981, Blakley 1961, Nagelschmidt 1972, Fan 1980, Peterson 1975, Rao 2000]
- p-hydroxymercuribenzoate; Glycine max, Daucus carota, Homo sapiens, Heliothis virescens [Reddy 1976, Toth 1987, Jarabak 1971, Walker 2000]
- p-mercuribenzoate (mutant enzyme: no effect, wild type: inhibition); Enterococcus faecium [Nixon 1968]
- pegularinine (plant alkaloid); Lactobacillus leichmannii [Rao 2000]
- pemetrexed; Homo sapiens, Toxoplasma gondii, Escherichia coli, Trypanosoma brucei [Fossati 2008, Gangjee 2008a, Gangjee 2008c, Izbicka 2009, Gangjee 2009b, Gibson 2016]
- pemetrexed (NSC698037); Escherichia coli [Srinivasan 2015b]
- pemetrexed (i.e. LY231514, 50% inhibition at 0.0066 mM); Homo sapiens [Gangjee 2006]
- permetrexed; Escherichia coli, Homo sapiens, Toxoplasma gondii [Gangjee 2009b]
- peroxynitrite (0.1 mM, 50% inhibition of cysteine-free mutant C85S/C152E, no inhibition of wild-type); Escherichia coli [Pucciarelli 2005]
- Phenylglyoxal (total inactivation); Lacticaseibacillus casei [Freisheim 1984]
- phenylmercuric acetate (mutant enzyme: no effect, wild type enzyme: inhibition); Enterococcus faecium [Nixon 1968]
- piritrexim; Human gammaherpesvirus 8, Escherichia coli, Homo sapiens, Toxoplasma gondii, Pneumocystis carinii, Pneumocystis jirovecii [Cinquina 2000, Gangjee 2009b, Cody 2015]
- piritrexim (recombinant enzyme); Pneumocystis carinii, Homo sapiens [Delves 1993, Cinquina 2000]
- plevitrexed; Escherichia coli, Homo sapiens, Toxoplasma gondii [Gangjee 2009b]
- pralatrexate; Homo sapiens [Izbicka 2009]
- pralatrexate (NSC754230); Escherichia coli [Srinivasan 2015b]
- proguanil; Lausannevirus [Mueller 2017]
- PT682 (O-(3-carboxypropyl) inhibitor, crystallization data); Pneumocystis carinii [Cody 2008a]
- Pteroate; Homo sapiens [Jarabak 1971]
- PY957 (a trimethoprim analogue); Homo sapiens, Pneumocystis carinii, Pneumocystis jirovecii [Cody 2009b]
- PY957 (i.e. 5-(3-[(2,4-diaminopyrimidin-5-yl)methyl]-4-methoxyphenoxy)pentanoic acid, 50% inhibition at 0.00009833 mM, recombinant rat-derived enzyme); Pneumocystis jirovecii [Cody 2005b]
- pyrimethamine; Gallus gallus, Homo sapiens, Mus musculus, Crithidia fasciculata, Strigomonas oncopelti, Glycine max, Plasmodium berghei, Neisseria gonorrhoeae, Pneumocystis carinii, Trypanosoma brucei, Human gammaherpesvirus 8, Plasmodium vivax, Plasmodium falciparum, Toxoplasma gondii, Babesia gibsoni, Mycobacterium tuberculosis, Brugia malayi, Plasmodium knowlesi, Wuchereria bancrofti [Kraut 1987, Gutteridge 1969, Oe 1983, Iwai 1981, Ratnam 1987, Ferone 1970, Baccanari 1984, Jarabak 1971, Haber 1981, Delves 1993, Gamarro 1995, Cinquina 2000, Kongsaeree 2005, Japrung 2005, Japrung 2007, Kamchonwongpaisan 2007, ONeil 2007, Gangjee 2008a, Aboge 2008, Adane 2008, Kumar 2010, Vanichtanankul 2011, Gibson 2016, Perez-Abraham 2016, Ittarat 2018]
- pyrimethamine; further papers [Tobias 2018]
- pyrimethamine (50% inhibition at 0.0024 mM, recombinant rat-derived enzyme, 50% inhibition at 0.0021 mM, recombinant human-derived enzyme); Pneumocystis jirovecii [Cody 2005b]
- pyrimethamine (CoMFA and quantum chemical calculations studies on pyrimethamine derivatives active against quadruple mutant N5I/C59R/S108N/I164L. Residue N108 is the cause of pyrimethamine resistance with the highest repusive interaction energy); Plasmodium falciparum [Maitarad 2008]
- pyrimethamine (PYR); Trypanosoma brucei brucei [Tassone 2021]
- pyrimethamine (an antifolate enzyme inhibitor used in treatment of malaria); Plasmodium falciparum [Adane 2009]
- pyrimethamine (anti-malarial DHFR inhibitor); Heliothis virescens [Walker 2000]
- pyrimethamine (competitive inhibition); Leishmania braziliensis, Leishmania panamensis, Trypanosoma cruzi [Osorio 2013]
- pyrimethamine (i.e. 2,4-diamino-5-p-chlorophenyl-6-ethylpyridine); Bacteria [Kraut 1987]
- pyrimethamine (mean 50% inhibitory concentration 2.24 ng/ml in dihydrofolated reductase wild-type from five isolates of Plasmodium malariae collected from five countries in Asia and Africa); Plasmodium malariae [Tanomsing 2007]
- pyrimethamine (no increase in inhibitory activity in low-folate medium); Trypanosoma brucei [Sienkiewicz 2008]
- pyrimethamine (poor inhibitor); Pneumocystis carinii [Ma 2000]
- pyrimethamine (recombinant enzyme); Homo sapiens [Cinquina 2000]
- pyrimethamine (study on Plasmodium falciparum isolates from 118 children in Cote d'Ivoire. 39.5% are highly resistant to pyrimethamine, with IC50 values above 2000 nM. 39% of the isolates have mutant dihydrofolate reductase and 94% mutant dihydropteroate synthetase genes, and mutant dihydrofolate reducatase is assovciated with resistance to pyrimethamine in vivo and in vitro); Plasmodium falciparum [Djaman 2007]
- pyrimethamine (wild-type and mutant); Plasmodium vivax [Tahar 2001]
- pyrimethamine (wild-type and several mutants of Ser108); Plasmodium falciparum [Sirawaraporn 1997]
- quinone methide (essentially irreversible inhibition); Homo sapiens [Sanchez-del-Campo 2009]
- RAB1 (i.e. (S,E)-3-(5-((2,4-diaminopyrimidin-5-yl)methyl)-2,3-dimethoxyphenyl)-1-(1-propylphthalazin-2(1H)-yl)prop-2-en-1-one or BAL17662, a dihydrophthalazine-based trimethoprim derivative, synthesis, overview. Binding of RAB1 causes a conformational change of the side chain of Arg58 and Met37 to accommodate the dihydrophthalazine moiety. The dihydrophthalazine group provides a large hydrophobic anchor that embeds within the DHFR active site and accounts for its selective inhibitory activity against Bacillus anthracis, binding structure, overview); Bacillus anthracis [Bourne 2009]
- raltitrexed; Escherichia coli, Homo sapiens, Toxoplasma gondii, Trypanosoma brucei, Brugia malayi, Wuchereria bancrofti [Gangjee 2008c, Gangjee 2009b, Gibson 2016, Tobias 2018]
- Rb+; Escherichia coli [Baccanari 1975]
- Rb+ (activation of mutant type enzyme at 0.2 mM, decrease of wild-type enzyme activity above 0.1 mM); Enterococcus faecium [Nixon 1968]
- Rose bengal; Mus musculus [Fan 1980]
- SANC00368; Trypanosoma brucei brucei, Trypanosoma cruzi [Kimuda 2019]
- SANC00470; Trypanosoma brucei brucei, Trypanosoma cruzi [Kimuda 2019]
- SCN-; Escherichia coli, Tequatrovirus T4 [Erickson 1973]
- Sodium dodecyl sulfate (recombinant enzyme, 0.1 M); Thermotoga maritima [Wilquet 1998]
- Sodium tetrathionate (thiol-blocking reagent); Heliothis virescens [Walker 2000]
- spermidine (12 mM); Escherichia coli [Baccanari 1975]
- spermine (12 mM); Escherichia coli [Baccanari 1975]
- sulfanilamide (use in yeast protein fragment complementation assay system to prevent endogenous dihydrofolate reductase activity); Saccharomyces cerevisiae [Shibasaki 2008]
- tetrahydrofolate (product inhibition); Sus scrofa [Smith 1979b]
- TMP; Enterococcus faecalis [Bourne 2014]
- TMP (structure and ligand binding conformation of TMP); Homo sapiens, Pneumocystis carinii, Pneumocystis jirovecii [Cody 2013]
- triaminopyrimidine; Homo sapiens [Garro Martinez 2017]
- Triampterene; Homo sapiens [Jarabak 1971]
- Triazinate; Rattus norvegicus [Johnson 1982]
- triclosan (specifically targets both wild-type and pyrimethamine-resistant Plasmodium falciparum dihydrofolate reductases and selectively inhibits both the wild-type and pyrimethamine-resistant enzymes compared to human DHFR); Plasmodium falciparum [Carrasco 2018]
- triclosan (specifically targets both wild-type and pyrimethamine-resistant Plasmodium vivax dihydrofolate reductases and selectively inhibits both the wild-type and pyrimethamine-resistant enzymes compared to human DHFR); Plasmodium vivax [Carrasco 2018]
- trimepthoprim; Plasmodium falciparum [Adane 2008]

References:
[Kraut 1987] Kraut, J.; Matthews, D.A. Dihydrofolate reductase (1987), Biol. Macromol. and Assem. (Junak, F. , McPherson, eds. ), 3, 1-71.
[Freisheim 1984] Freisheim, J.H.; Matthews, D.A. The comparative biochemistry of dihydrofolate reductase (1984), Folate Antagonists Ther. Agents (Sirotnak, F. M. , ed. ), 1, 69-131.
[Poe 1972] Poe, M.; Greenfield, N.J.; Hirshfield, J.M.; Williams, M.N.; Hoogsteen, K. Dihydrofolate reductase. Purification and characterization of the enzyme from an amethopterin-resistant mutant of Escherichia coli (1972), Biochemistry, 11, 1023-1030.
[Gutteridge 1969] Gutteridge, W.E.; McCormack, J.J.; Jaffee, J.J. Presence and properties of dihydrofolate reductases within the genus Crithidia (1969), Biochim. Biophys. Acta, 178, 453-458.
[Oe 1983] Oe, H.; Kohashi, M.; Iwai, K. The occurence and properties of pteridine reductase: dihydrofolate reductase in Crithidia fasciculata (1983), Agric. Biol. Chem., 47, 251-258.
[Iwai 1981] Iwai, K.; Kohashi, M.; Oe, H. Purification and properties of dihydrofolate reductase from Crithidia fasciculata (1981), Agric. Biol. Chem., 45, 113-120.
[Nixon 1968] Nixon, P.F.; Blakley, R.J. Dihydrofolate reductase of Streptococcus faecium. II. Purification and some properties of two dihydrofolate reductases from the amethopterin-resistant mutant Streptococcus faecium var. durans strain A (1968), J. Biol. Chem., 243, 4722-4731.
[Blakley 1961] Blakley, R.L.; McDougall, B.M. Dihydrofolic reductase from Streptococcus faecalis R (1961), J. Biol. Chem., 236, 1163-1167.
[Baccanari 1975] Baccanari, D.; Phillips, A.; Smith, S.; Sinski, D.; Burchall, J. Purification and properties of Escherichia coli dihydrofolate reductase (1975), Biochemistry, 14, 5267-5273.
[Erickson 1973] Erickson, J.S.; Mathews, C.K. Dihydrofolate reductases of Escherichia coli and bacteriophage Tr. A spectrofluorometric study (1973), Biochemistry, 12, 372-380.
[Dann 1976] Dann, J.G.; Ostler, G.; Bjur, R.A.; King, R.W.; Scudder, P.; Turner, P.C.; Roberts, G.C.K.; Burgen, A.S.V.; Harding, N.G.L. Large-scale purification and characterization of dihydrofolate reductase from a methotrexate-resistant strain of Lactobacillus casei (1976), Biochem. J., 157, 559-571.
[Ratnam 1987] Ratnam, S.; Delcamp, T.J.; Hynes, J.B.; Freisheim, J.H. Purification and characterization of dihydrofolate reductase from soybean seedlings (1987), Arch. Biochem. Biophys., 255, 279-289.
[Reddy 1976] Reddy, V.A.; Rao, N.A. Dihydrofolate reductase from soybean seedlings. Characterization of the enzyme purified by affinity chromatography (1976), Arch. Biochem. Biophys., 174, 675-683.
[Ferone 1970] Ferone, R. Dihydrofolate reductase from pyrimethamine-resistant Plasmodium berghei (1970), J. Biol. Chem., 245, 850-854.
[Nagelschmidt 1972] Nagelschmidt, M.; Jaenicke, L. Dihydrofolate reductase from bakers yeast. Purification and properties (1972), Hoppe-Seyler's Z. Physiol. Chem., 353, 773-781.
[Baccanari 1984] Baccanari, D.P.; Tansik, R.L.; Paterson, S.J.; Stone, D. Characterization and amino acid sequence of Neisseria gonorrhoeae dihydrofolate reductase (1984), J. Biol. Chem., 259, 12291-12298.
[Toth 1987] Toth, I.; Lazar, G.; Goodman, H.M. Purification and immunochemical charaterization of a dihydrofolate reductase-thymidylate synthase enzyme complex from wild-carrot cells (1987), EMBO J., 6, 1853-1858.
[Jarabak 1971] Jarabak, J.; Bachur, N.R. A soluble dihydrofolate reductase from human placenta: purification and properties (1971), Arch. Biochem. Biophys., 142, 417-425.
[Fan 1980] Fan, C.C.; Vitols, K.S.; Huennekens, F.M. Inhibition of dihydrofolate reductase by methotrexate: a new look at an old problem (1980), Adv. Enzyme Regul., 18, 41-52.
[Peterson 1975] Peterson, D.L.; Gleisner, J.M.; Blakley, R.L. Bovine liver dihydrofolate reductase: purification and properties of the enzyme (1975), Biochemistry, 14, 5261-5267.
[Smith 1979b] Smith, S.L.; Patrick, P.; Stone, D.; Phillips, A.W.; Burchall, J.J. Porcine liver dihydrofolate reductase. Purification, properties, and amino acid sequence (1979), J. Biol. Chem., 254, 11475-11484.
[Haber 1981] Haber, D.A.; Beverley, S.M.; Kiely, M.L.; Schimke, R.T. Properties of an altered dihydrofolate reductase encoded by amplified genes in cultured mouse fibroblasts (1981), J. Biol. Chem., 256, 9501-9510.
[Johnson 1982] Johnson, S.J.; Gupta, S.V.; Stevenson, K.J.; Freisheim, J.H. Purification and characterization of dihydrofolate reductase from Walker 256 carcinosarcoma (1982), Can. J. Biochem., 60, 1132-1142.
[Kaufman 1966] Kaufman, B.T.; Gardiner, R.C. Studies on dihydrofolic reductase. I. Purification and properties of dihydrofolic reductase from chicken liver (1966), J. Biol. Chem., 241, 1319-1328.
[Ma 2000] Ma, L.; Kovacs, J.A. Expression and characterization of recombinant human-derived Pneumocystis carinii dihydrofolate reductase (2000), Antimicrob. Agents Chemother., 44, 3092-3096.
[Delves 1993] Delves, C.J.; Ballantine, S.P.; Tansik, R.L.; Baccanari, D.P.; Stammers, D.K. Refolding of recombinant Pneumocystis carinii dihydrofolate reductase and characterization of the enzyme (1993), Protein Expr. Purif., 4, 16-23.
[Rao 2000] Rao, K.N. Purification and characterization of dihydrofolate reductase from Lactobacillus leichmannii (2000), Indian J. Biochem. Biophys., 37, 121-129.
[Gamarro 1995] Gamarro, F.; Yu, P.L.; Zhao, J.; Edman, U.; Greene, P.J.; Santi, D. Trypanosoma brucei dihydrofolate reductase-thymidylate synthase: gene isolation and expression and characterization of the enzyme (1995), Mol. Biochem. Parasitol., 72, 11-22.
[Sirawaraporn 1997] Sirawaraporn, W.; Yongkiettrakul, S.; Sirawaraporn, R.; Yuthavong, Y.; Santi, D.V. Plasmodium falciparum: asparagine mutant at residue 108 of dihydrofolate reductase is an optimal antifolate-resistant single mutant (1997), Exp. Parasitol., 87, 245-252.
[Cinquina 2000] Cinquina, C.C.; Grogan, E.; Sun, R.; Lin, S.F.; Beardsley, G.P.; Miller, G. Dihydrofolate reductase from Kaposi's sarcoma-associated herpesvirus (2000), Virology, 268, 201-217.
[Tahar 2001] Tahar, R.; de Pecoulas, P.E.; Basco, L.K.; Chiadmi, M.; Mazabraud, A. Kinetic properties of dihydrofolate reductase from wild-type and mutant Plasmodium vivax expressed in Escherichia coli (2001), Mol. Biochem. Parasitol., 113, 241-249.
[Walker 2000] Walker, V.K.; Tyshenko, M.G.; Kuiper, M.J.; Dargar, R.V.; Yuhas, D.A.; Cruickshank, P.A.; Chaguturu, R. Tobacco budworm dihydrofolate reductase is a promising target for insecticide discovery (2000), Eur. J. Biochem., 267, 394-402.
[Wilquet 1998] Wilquet, V.; Gaspar, J.A.; van de Lande, M.; van de Casteele, M.; Legrain, C.; Meiering, E.M.; Glansdorff, N. Purification and characterization of recombinant Thermotoga maritima dihydrofolate reductase (1998), Eur. J. Biochem., 255, 628-637.
[Djaman 2007] Djaman, J.A.; Mazabraud, A.; Basco, L. Sulfadoxine-pyrimethamine susceptibilities and analysis of the dihydrofolate reductase and dihydropteroate synthase of Plasmodium falciparum isolates from Cote d'Ivoire (2007), Ann. Trop. Med. Parasitol., 101, 103-112.
[Pucciarelli 2005] Pucciarelli, S.; Spina, M.; Montecchia, F.; Lupidi, G.; Eleuteri, A.M.; Fioretti, E.; Angeletti, M. Peroxynitrite-mediated oxidation of the C85S/C152E mutant of dihydrofolate reductase from Escherichia coli: functional and structural effects (2005), Arch. Biochem. Biophys., 434, 221-231.
[Kim 2005] Kim, H.S.; Damo, S.M.; Lee, S.Y.; Wemmer, D.; Klinman, J.P. Structure and hydride transfer mechanism of a moderate thermophilic dihydrofolate reductase from Bacillus stearothermophilus and comparison to its mesophilic and hyperthermophilic homologues (2005), Biochemistry, 44, 11428-11439.
[Gangjee 2006] Gangjee, A.; Jain, H.D.; Phan, J.; Lin, X.; Song, X.; McGuire, J.J.; Kisliuk, R.L. Dual inhibitors of thymidylate synthase and dihydrofolate reductase as antitumor agents: design, synthesis, and biological evaluation of classical and nonclassical pyrrolo[2,3-d]pyrimidine antifolates(1) (2006), J. Med. Chem., 49, 1055-1065.
[Kongsaeree 2005] Kongsaeree, P.; Khongsuk, P.; Leartsakulpanich, U.; Chitnumsub, P.; Tarnchompoo, B.; Walkinshaw, M.D.; Yuthavong, Y. Crystal structure of dihydrofolate reductase from Plasmodium vivax: pyrimethamine displacement linked with mutation-induced resistance (2005), Proc. Natl. Acad. Sci. USA, 102, 13046-13051.
[Japrung 2005] Japrung, D.; Chusacultanachai, S.; Yuvaniyama, J.; Wilairat, P.; Yuthavong, Y. A simple dual selection for functionally active mutants of Plasmodium falciparum dihydrofolate reductase with improved solubility (2005), Protein Eng. Des. Sel., 18, 457-464.
[Cody 2005b] Cody, V.; Chisum, K.; Pope, C.; Queener, S.F. Purification and characterization of human-derived Pneumocystis jirovecii dihydrofolate reductase expressed in Sf21 insect cells and in Escherichia coli (2005), Protein Expr. Purif., 40, 417-423.
[Cody 2008a] Cody, V.; Pace, J.; Rosowsky, A. Structural analysis of a holoenzyme complex of mouse dihydrofolate reductase with NADPH and a ternary complex with the potent and selective inhibitor 2,4-diamino-6-(2-hydroxydibenz[b,f]azepin-5-yl)methylpteridine (2008), Acta Crystallogr. Sect. D, 64, 977-984.
[Tanomsing 2007] Tanomsing, N.; Imwong, M.; Pukrittayakamee, S.; Chotivanich, K.; Looareesuwan, S.; Mayxay, M.; Dolecek, C.; Hien, T.T.; do Rosario, V.E.; Arez, A.P.; Michon, P.; Snounou, G.; White, N.J.; Day, N.P. Genetic analysis of the dihydrofolate reductase-thymidylate synthase gene from geographically diverse isolates of Plasmodium malariae (2007), Antimicrob. Agents Chemother., 51, 3523-3530.
[Japrung 2007] Japrung, D.; Leartsakulpanich, U.; Chusacultanachai, S.; Yuthavong, Y. Conflicting requirements of Plasmodium falciparum dihydrofolate reductase mutations conferring resistance to pyrimethamine-WR99210 combination (2007), Antimicrob. Agents Chemother., 51, 4356-4360.
[Shibasaki 2008] Shibasaki, S.; Sakata, K.; Ishii, J.; Kondo, A.; Ueda, M. Development of a yeast protein fragment complementation assay (PCA) system using dihydrofolate reductase (DHFR) with specific additives (2008), Appl. Microbiol. Biotechnol., 80, 735-743.
[Kamchonwongpaisan 2007] Kamchonwongpaisan, S.; Vanichtanankul, J.; Taweechai, S.; Chitnumsub, P.; Yuthavong, Y. The role of tryptophan-48 in catalysis and binding of inhibitors of Plasmodium falciparum dihydrofolate reductase (2007), Int. J. Parasitol., 37, 787-793.
[Fossati 2008] Fossati, E.; Volpato, J.P.; Poulin, L.; Guerrero, V.; Dugas, D.A.; Pelletier, J.N. 2-tier bacterial and in vitro selection of active and methotrexate-resistant variants of human dihydrofolate reductase (2008), J. Biomol. Screen., 13, 504-514.
[Maitarad 2008] Maitarad, P.; Saparpakorn, P.; Hannongbua, S.; Kamchonwongpaisan, S.; Tarnchompoo, B.; Yuthavong, Y. Particular interaction between pyrimethamine derivatives and quadruple mutant type dihydrofolate reductase of Plasmodium falciparum: CoMFA and quantum chemical calculations studies (2008), J. Enzyme Inhib. Med. Chem., 24, 471-479.
[ONeil 2007] ONeil, M.T.; Korsinczky, M.L.; Gresty, K.J.; Auliff, A.; Cheng, Q. A novel Plasmodium falciparum expression system for assessing antifolate resistance caused by mutant P. vivax dihydrofolate reductase-thymidylate synthase (2007), J. Infect. Dis., 196, 467-474.
[Gangjee 2008a] Gangjee, A.; Jain, H.D.; Queener, S.F.; Kisliuk, R.L. The effect of 5-alkyl modification on the biological activity of pyrrolo[2,3-d]pyrimidine containing classical and nonclassical antifolates as inhibitors of dihydrofolate reductase and as antitumor and/or antiopportunistic infection agents (2008), J. Med. Chem., 51, 4589-4600.
[Sienkiewicz 2008] Sienkiewicz, N.; Jaros?awski, S.; Wyllie, S.; Fairlamb, A.H. Chemical and genetic validation of dihydrofolate reductase-thymidylate synthase as a drug target in African trypanosomes (2008), Mol. Microbiol., 69, 520-533.
[Aboge 2008] Aboge, G.O.; Jia, H.; Terkawi, M.A.; Goo, Y.K.; Nishikawa, Y.; Sunaga, F.; Namikawa, K.; Tsuji, N.; Igarashi, I.; Suzuki, H.; Fujisaki, K.; Xuan, X. Cloning, expression and characterization of Babesia gibsoni dihydrofolate reductase-thymidylate synthase: inhibitory effect of antifolates on its catalytic activity and the parasite proliferation (2008), Antimicrob. Agents Chemother., 52, 4072-4080.
[Gangjee 2008c] Gangjee, A.; Qiu, Y.; Li, W.; Kisliuk, R.L. Potent dual thymidylate synthase and dihydrofolate reductase inhibitors: classical and nonclassical 2-amino-4-oxo-5-arylthio-substituted-6-methylthieno[2,3-d]pyrimidine antifolates (2008), J. Med. Chem., 51, 5789-5797.
[Bourne 2009] Bourne, C.R.; Bunce, R.A.; Bourne, P.C.; Berlin, K.D.; Barrow, E.W.; Barrow, W.W. Crystal structure of Bacillus anthracis dihydrofolate reductase with the dihydrophthalazine-based trimethoprim derivative RAB1 provides a structural explanation of potency and selectivity (2009), Antimicrob. Agents Chemother., 53, 3065-3073.
[Cody 2009b] Cody, V.; Pace, J.; Makin, J.; Piraino, J.; Queener, S.F.; Rosowsky, A. Correlations of inhibitor kinetics for Pneumocystis jirovecii and human dihydrofolate reductase with structural data for human active site mutant enzyme complexes (dagger) (double dagger) (2009), Biochemistry, 48, 1702-1711.
[Izbicka 2009] Izbicka, E.; Diaz, A.; Streeper, R.; Wick, M.; Campos, D.; Steffen, R.; Saunders, M. Distinct mechanistic activity profile of pralatrexate in comparison to other antifolates in in vitro and in vivo models of human cancers (2009), Cancer Chemother. Pharmacol., 64, 993-999.
[Adane 2009] Adane, L.; Patel, D.S.; Bharatam, P.V. Shape- and chemical feature-based 3D-pharmacophore model generation and virtual screening: identification of potential leads for P. falciparum DHFR enzyme inhibition (2009), Chem. Biol. Drug Des., 75, 115-126.
[Adane 2008] Adane, L.; Bharatam, P.V. Modelling and informatics in the analysis of P. falciparum DHFR enzyme inhibitors (2008), Curr. Med. Chem., 15, 1552-1569.
[Banjanac 2009] Banjanac, M.; Tatic, I.; Ivezic, Z.; Tomic, S.; Dumic, J. Pyrimido-pyrimidines: A novel class of dihydrofolate reductase inhibitors (2009), Food Technol. Biotechnol., 47, 236-245.
[Gangjee 2009b] Gangjee, A.; Li, W.; Kisliuk, R.L.; Cody, V.; Pace, J.; Piraino, J.; Makin, J. Design, synthesis, and X-ray crystal structure of classical and nonclassical 2-amino-4-oxo-5-substituted-6-ethylthieno[2,3-d]pyrimidines as dual thymidylate synthase and dihydrofolate reductase inhibitors and as potential antitumor agents (2009), J. Med. Chem., 52, 4892-4902.
[Kumar 2010] Kumar, M.; Vijayakrishnan, R.; Subba Rao, G. In silico structure-based design of a novel class of potent and selective small peptide inhibitor of Mycobacterium tuberculosis dihydrofolate reductase, a potential target for anti-TB drug discovery (2010), Mol. Divers., 14, 5955-60.
[Sanchez-del-Campo 2009] Sanchez-del-Campo, L.; Tarraga, A.; Montenegro, M.F.; Cabezas-Herrera, J.; Rodriguez-Lopez, J.N. Melanoma activation of 3-o-(3,4,5-trimethoxybenzoyl)-(-)-epicatechin to a potent irreversible inhibitor of dihydrofolate reductase (2009), Mol. Pharm., 6, 883-894.
[Vanichtanankul 2011] Vanichtanankul, J.; Taweechai, S.; Yuvaniyama, J.; Vilaivan, T.; Chitnumsub, P.; Kamchonwongpaisan, S.; Yuthavong, Y. Trypanosomal dihydrofolate reductase reveals natural antifolate resistance (2011), ACS Chem. Biol., 6, 905-911.
[Czekster 2011] Czekster, C.M.; Vandemeulebroucke, A.; Blanchard, J.S. Kinetic and chemical mechanism of the dihydrofolate reductase from Mycobacterium tuberculosis (2011), Biochemistry, 50, 367-375.
[Cody 2015] Cody, V.; Pace, J.; Namjoshi, O.; Gangjee, A. Structure-activity correlations for three pyrido[2,3-d]pyrimidine antifolates binding to human and Pneumocystis carinii dihydrofolate reductase (2015), Acta Crystallogr. Sect. F, 71, 799-803 .
[Cody 2013] Cody, V.; Pace, J.; Queener, S.; Adair, O.; Gangjee, A. Kinetic and structural analysis for potent antifolate inhibition of Pneumocystis jirovecii, Pneumocystis carinii, and human dihydrofolate reductases and their active-site variants (2013), Antimicrob. Agents Chemother., 57, 2669-2677 .
[Bourne 2014] Bourne, C.; Wakeham, N.; Webb, N.; Nammalwar, B.; Bunce, R.; Berlin, K.; Barrow, W. The structure and competitive substrate inhibition of dihydrofolate reductase from Enterococcus faecalis reveal restrictions to cofactor docking (2014), Biochemistry, 53, 1228-1238 .
[Osorio 2013] Osorio, E.; Aguilera, C.; Naranjo, N.; Mari­n, M.; Muskus, C. Biochemical characterization of the bifunctional enzyme dihydrofolate reductase-thymidylate synthase from Leishmania (Viannia) and its evaluation as a drug target (2013), Biomedica, 33, 393-401 .
[Srinivasan 2015b] Srinivasan, B.; Skolnick, J. Insights into the slow-onset tight-binding inhibition of Escherichia coli dihydrofolate reductase detailed mechanistic characterization of pyrrolo [3,2-f] quinazoline-1,3-diamine and its derivatives as novel tight-binding inhibitors (2015), FEBS J., 282, 1922-1938 .
[Garro Martinez 2017] Garro Martinez, J.; Andrada, M.; Vega-Hissi, E.; Garibotto, F.; Nogueras, M.; Rodri­guez, R.; Cobo, J.; Enriz, R.; Estrada, M. Dihydrofolate reductase inhibitors a quantitative structure-activity relationship study using 2D-QSAR and 3D-QSAR methods (2017), Med. Chem. Res., 26, 247-261 .
[Gibson 2016] Gibson, M.W.; Dewar, S.; Ong, H.B.; Sienkiewicz, N.; Fairlamb, A.H. Trypanosoma brucei DHFR-TS revisited characterisation of a bifunctional and highly unstable recombinant dihydrofolate reductase-thymidylate synthase (2016), PLoS Negl. Trop. Dis., 10, e0004714 .
[Perez-Abraham 2016] Perez-Abraham, R.; Sanchez, K.; Alfonso, M.; Gubler, U.; Siekierka, J.; Goodey, N. Expression, purification and enzymatic characterization of Brugia malayi dihydrofolate reductase (2016), Protein Expr. Purif., 128, 81-85 .
[Mueller 2017] Mueller, L.; Hauser, P.; Gauye, F.; Greub, G. Lausannevirus encodes a functional dihydrofolate reductase susceptible to proguanil (2017), Antimicrob. Agents Chemother., 61, e02573 .
[Kimuda 2019] Kimuda, M.P.; Laming, D.; Hoppe, H.C.; Tastan Bishop, Oe. Identification of novel potential inhibitors of pteridine reductase 1 in Trypanosoma brucei via computational structure-based approaches and in vitro inhibition assays (2019), Molecules, 24, 142 .
[Ittarat 2018] Ittarat, W.; Pornthanakasem, W.; Mungthin, M.; Suwandittakul, N.; Leelayoova, S.; Tarnchompoo, B.; Yuthavong, Y.; Kongkasuriyachai, D.; Leartsakulpanich, U. Characterization of Plasmodium knowlesi dihydrofolate reductase-thymidylate synthase and sensitivity to antifolates (2018), Parasitol. Int., 67, 787-792 .
[Tassone 2021] Tassone, G.; Landi, G.; Linciano, P.; Francesconi, V.; Tonelli, M.; Tagliazucchi, L.; Costi, M.P.; Mangani, S.; Pozzi, C. Evidence of pyrimethamine and cycloguanil analogues as dual inhibitors of Trypanosoma brucei pteridine reductase and dihydrofolate reductase (2021), Pharmaceuticals, 14, 636 .
[Tobias 2018] Tobias, A.M.; Toska, D.; Lange, K.; Eck, T.; Bhat, R.; Janson, C.A.; Rotella, D.P.; Gubler, U.; Goodey, N.M. Expression, purification, and inhibition profile of dihydrofolate reductase from the filarial nematode Wuchereria bancrofti (2018), PLoS ONE, 13, e0197173 .
[Carrasco 2018] Carrasco, M.P.; Fotoran, W.L.; Cubillos, E.F.G.; Wunderlich, G.; Grotli, M.; Hollfelder, F.; Jackson, V.; King, R.D.; Oliver, S.G. Plasmodium dihydrofolate reductase is a second enzyme target for the antimalarial action of triclosan (2018), Sci. Rep., 8, 1038 .